Biosynthesis pathway of heme
Construction of a Plasmid-Free Escherichia coli Strain with Enhanced Heme Supply to Produce Active Hemoglobins. Zihan Zhang, et al. Metabolites. 2025 Mar;15(3). PMC11943725, F1

The biosynthesis pathway of heme. The biosynthesis of heme in E. coli is divided into the following parts: (i) biosynthesis of ALA through C5 pathway (yellow), (ii) formation of tetrapyrrole (orange), (iii) modification of side chain, (iv) PPGIX oxidation, and (v) the binding of Fe2+ (red). Solid lines indicate single reactions and dashed lines indicate more than two reactions. Black bold arrow indicates the efflux of porphyrin. L-Glu, L-glutamate; L-Glu-tRNA, L-glutamyl-tRNA; UPI/III, uroporphyrin I/III; CPI/III, coporphyrin I/III; OM, outer membrane; IM, inner membrane
